# aminopeptidase Q
KEGG ortholog K13724
Symbol: AQPEP
EC: 3.4.11.-

Functional classification:
  KEGG Orthology (KO) > Brite Hierarchies > Protein families: metabolism > Peptidases and inhibitors
  Peptidases and inhibitors > Metallo peptidases > Family M1

Genes in model organisms:
  Homo sapiens (human): LVRN
  Mus musculus (house mouse): Lvrn
  Rattus norvegicus (rat): Lvrn

References:
  Maruyama M et al. Laeverin/aminopeptidase Q, a novel bestatin-sensitive leucine aminopeptidase belonging to the M1 family of aminopeptidases. J Biol Chem 282:20088-96 (2007) doi:10.1074/jbc.M702650200
